Caption: Ethylene may regulate morphological and physiological responses to Fe deficiency through different signaling pathways in Strategy I species. Ethylene could regulate morphological responses through a pathway including CTR1 and EIN2 (in green) and physiological responses through a CTR1-EIN2-independent pathway (in red), instead using AHPs (phosphotransfer proteins) and ARRs (response regulators; Shakeel et al., ). Both pathways could converge through EIN3/EILs activity under certain circumstances, since EIN3 and EIL transciption factors have been involved in the regulation of both physiological (Lingam et al., ; Yang et al., ) and morphological responses, e.g., root hairs (Zhu et al., ) and transfer cells (Andriunas et al., ). For the regulation of physiological responses, ethylene may interact with some Fe-related repressive signals, probably moving through the phloem (García et al., ; Mendoza-Cózatl et al., ; Zhai et al., ). This phloem-Fe, through SKB1, could favor the chromatin package, where are located the bHLH38 and bHLH39 genes, thus inhibiting their transcription (Fan et al., ). Fe def, Fe deficiency; ET rec, ethylene receptors.
Paper: Ethylene Participates in the Regulation of Fe Deficiency Responses in Strategy I Plants and in Rice. Carlos Lucena, et al. Front Plant Sci. 2015;6:1056. PMC4661236, F7
Pathway figure: Ethylene may regulate morphological and physiological responses to Fe deficiency through different signaling pathways in Strategy I species
